GFM1: innate immunity interactions
Curated in InnateDB. Organism: Homo sapiens.

ADRB2 interacts with GFM1 (physical association). coimmunoprecipitation, epithelial cell, embryonic kidney cell line, PMID 23798571; affinity chromatography technology, PMID 23798571